CCT2: pathway-derived functional interactions
Reactome functional interaction network. Organism: Homo sapiens.

- CCT2 acts on [activation] BBIP1, BBS1, BBS2, BBS4, BBS5, BBS7, BBS9, TTC8.
- CCT2 is acted on by [expression control] MYC.
- CCT2 is functionally linked, without direction, to [same complex, shared input] ACTB, CCNE1, DCAF7, GNB1, GNB2, GNB3, GNB4, GNB5, HDAC3, PDCL, RGS7, RGS9, SPHK1, STAT3, TP53, TUBA1A, TUBA1C, TUBA3D, TUBA4A, TUBB1, TUBB2A, TUBB2B, TUBB3, TUBB4A, TUBB4B, TUBB6, WRAP53.
- CCT2 is functionally linked, without direction, to [same complex] BBS10, BBS12, CCT3, CCT4, CCT5, CCT6A, CCT7, CCT8, MKKS, TCP1, TUBA1B, TUBA3E, TUBA4B, TUBA8, TUBAL3.
- CCT2 is functionally linked, without direction, to [shared input] PFDN1, PFDN2, PFDN4, PFDN5, PFDN6, VBP1.